Regulation of beta-cell development

Organism: Homo sapiens
Source: Reactome R-HSA-186712; GO: endocrine pancreas development (GO:0031018)

The normal development of the pancreas during gestation has been intensively investigated over the past decade especially in the mouse (Servitja and Ferrer 2004; Chakrabarti and Mirmira 2003). Studies of genetic defects associated with maturity onset diabetes of the young (MODY) has provided direct insight into these processes as they take place in humans (Fajans et al. 2001). During embryogenesis, committed epithelial cells from the early pancreatic buds differentiate into mature endocrine and exocrine cells. It is helpful to schematize this process into four consecutive cellular stages, to begin to describe the complex interplay of signal transduction pathways and transcriptional networks. The annotations here are by no means complete - factors in addition to the ones described here must be active, and even for the ones that are described, only key examples of their regulatory effects and interactions have been annotated.
It is also important to realize that in the human, unlike the mouse, cells of the different stages can be present simultaneously in the developing pancreas and the linear representation of these developmental events shown here is an over-simplification of the actual developmental process (e.g., Sarkar et al. 2008).
The first stage of this process involves the predifferentiated epithelial cells of the two pancreatic anlagen that arise from the definitive endoderm at approximately somite stages 11-15 and undergo budding from somite stages 20-22. This period corresponds to gestational days 8.75-9.5 in the mouse, and 26 in the human.
Pancreatic buds subsequently coalesce to form a single primitive gland, while concomitantly a ductal tree lined by highly proliferative epithelial cells is formed. A subset of such epithelial cells is thought to differentiate into either endocrine or acinar exocrine cells. A third cellular stage is defined by the endocrine-committed progenitors that selectively express the basic helix-loop-helix transcription factor NEUROG3. NEUROG3 is known to activate a complex transcriptional network that is essential for the specification of endocrine cells. Many transcription factors that are activated by NEUROG3 are also involved in islet-subtype cellular specification and in subsequent stages of differentiation of endocrine cells. This transient cellular stage thus leads to the generation of all known pancreatic endocrine cells, including insulin-producing beta-cells, and glucagon-producing alpha cells, the final stage of this schematic developmental process.
The diagram below summarizes interactions that take place between transcription factors and transcription factor target genes during these cellular stages, and shows cases where there is both functional evidence that a transcription factor is required for the target gene to be expressed, and biochemical evidence that this interaction is direct. We also describe instances where a signaling pathway is known to regulate a transcription factor gene in this process, even if the intervening signaling pathway is not fully understood.
PMID: 15298336, 12591178, 18094957, 11575290

Parent pathway: Developmental Biology
Child pathways:
- Regulation of gene expression in early pancreatic precursor cells (followed by: Regulation of gene expression in late stage (branching morphogenesis) pancreatic bud precursor cells)
- Regulation of gene expression in late stage (branching morphogenesis) pancreatic bud precursor cells (followed by: Regulation of gene expression in endocrine-committed (NEUROG3+) progenitor cells)
- Regulation of gene expression in endocrine-committed (NEUROG3+) progenitor cells (followed by: Regulation of gene expression in beta cells)
- Regulation of gene expression in beta cells

Genes (sub-pathways included) (42): AKT1, AKT2, AKT3, CREBBP, EP300, FGF10, FOXA2, FOXA3, FOXO1, GCK, HES1, HNF1A, HNF1B, HNF4A, HNF4G, IAPP, INS, INSM1, KAT2A, KAT2B, MAFA, MAML1, MAML2, MAML3, MAMLD1, NEUROD1, NEUROG3, NKX2-2, NKX6-1, NOTCH1, NR5A2, ONECUT1, ONECUT3, PAX4, PAX6, PDX1, PKLR, PTF1A, RBPJ, RFX6, SLC2A2, SNW1